EC 2.7.3.13, glutamine kinase (SABIO-RK enzyme)
Class: Transferases > Transferring phosphorous-containing groups > Phosphotransferases with a nitrogenous group as acceptor

Reactions measured:
- ATP + H2O + L-Glutamine <-> Phosphate + AMP + N5-Phospho-L-glutamine